Reaction: L-proline (MNXM114) [side 1] + L-isoleucine (MNXM728337) [side 2] = L-proline (MNXM114) [side 2] + L-isoleucine (MNXM728337) [side 1]
Mass and charge balanced. Transport between compartments.

The same reaction in each source database:
- BiGG: L-Proline [cytosol] + L-Isoleucine [extracellular] = L-Isoleucine [cytosol] + L-Proline [extracellular]
- VMH: L-isoleucine [cytosol] + L-proline [extracellular] => L-isoleucine [extracellular] + L-proline [cytosol]

Names: Amino Acid-Polyamine-Organocation (APC)
EC numbers: 2.A.3.8.1
Source identifiers: BiGG r1652, VMH r1652
MetaNetX MNXR105596
